Automatic matches of the figure's words to Homo sapiens gene names (unchecked): CXCL12, CXCR4, MTOR
Automatic matches of the figure's words to Mus musculus gene names (unchecked): Cxcl12, Cxcr4, ras, ac, Mtor

Caption: Exhibits the involvement of transduction pathway in AML. CXCL12 signal.Notes: CXCL12 acts by attaching to its cognate receptors CXCR4 and CXCR7, which can form homodimers or heterodimers. CXCL12–CXCR4 interaction activated by CXCL12 subsequently triggers GPCR signaling through PI3K/Akt, PLC/IP3, and ERK1/2 pathways, and mobilization of Ca2+ from endoplasmic reticulum by inhibition of adenyl cyclase mediated cAMP production, thus regulating cell survival, proliferation, and chemotaxis. While CXCL12 bands to CXCR7, activation of the β-arrestin may lead to scavenging of CXCL12. It can alternatively activate a MAP kinase (PLC/ERK1/2) pathway through β-arrestin and controls cell survival.Abbreviations: AC, adenylyl cyclase; PLC, phospholipase C; PIP2, phosphatidylinositol 4, 5-bisphosphate; IP3, inositol 1,4,5 trisphosphate; PI3K, phosphoinositide-3 kinase; ERK1/2, extracellular regulated kinase. 1/2; GRK, GPCR kinase; cAMP, cyclic adenosine monophosphate; PKA, protein kinase A; PDK1, pyruvate dehydrogenase kinase 1; mTOR, mechanistic target of rapamycin; 4EBP1, 4E-binding protein 1.
Paper: Significance of CXCL12/CXCR4 Ligand/Receptor Axis in Various Aspects of Acute Myeloid Leukemia. Zinat Yazdani, et al. Cancer Manag Res. 2020;12:2155-2165. PMC7102884, F1
Pathway figure: Exhibits the involvement of transduction pathway in AML
